Reaction: Acetyl-CoA + Tetrahydrosarcinapterin <=> CoA + 5-Methyl-H4SPT + CO
KEGG reaction R10219

[Equation]
Acetyl-CoA + Tetrahydrosarcinapterin <=> CoA + 5-Methyl-H4SPT + CO

[Compounds]
* CoA (C00010, C21H36N7O16P3S)
* Acetyl-CoA (C00024, C23H38N7O17P3S)
* CO (C00237, CO)
* 5-Methyl-H4SPT (C18799, C36H54N7O19P)
* Tetrahydrosarcinapterin (C18802, C35H52N7O19P)

[Substrate-product pairs]
* CoA / Acetyl-CoA (RC00004)
* 5-Methyl-H4SPT / Tetrahydrosarcinapterin (RC00113)
* Acetyl-CoA / CO (RC02963)
* Acetyl-CoA / 5-Methyl-H4SPT (RC02977)

[Pathways]
* Methane metabolism (map00680)
* Metabolic pathways (map01100)
* Microbial metabolism in diverse environments (map01120)
* Carbon metabolism (map01200)

[Modules]
* Acetyl-CoA pathway, CO2 => acetyl-CoA (M00422)

[Orthologs]
* acetyl-CoA decarbonylase/synthase, CODH/ACS complex subunit beta (cdhC, K00193)
* acetyl-CoA decarbonylase/synthase, CODH/ACS complex subunit delta (cdhD, acsD, K00194)
* acetyl-CoA decarbonylase/synthase, CODH/ACS complex subunit gamma (cdhE, acsC, K00197)

[Comment]
* acetyl-CoA decarbonylase/synthase (ACDS) complex
* multi-step reaction (see R10385+R08433)
